SLC5A5 (Homo sapiens): relations recorded in PathBank
The pairs below are inferred automatically from reactions and complexes. Any citations are for those, not for the pair itself.

SLC5A5 catalyses a step that follows the step catalysed by SLC6A2 [PMID 1372904, 2490366, 7537337, 7789985, 8063771, 8559252 and 9 more]; SLC6A3 [PMID 1372904, 2490366, 7537337, 7789985, 8063771, 8559252 and 9 more]; SLC6A4 [PMID 1372904, 2490366, 7537337, 7789985, 8063771, 8559252 and 9 more].
SLC5A5 catalyses a step that precedes the step catalysed by ATP1A1 [PMID 1372904, 2430951, 2477373, 2490366, 2559024, 2838329 and 25 more]; ATP1A2 [PMID 1372904, 2430951, 2477373, 2490366, 2559024, 2838329 and 25 more]; ATP1A3 [PMID 1372904, 2430951, 2477373, 2490366, 2559024, 2838329 and 25 more]; ATP1A4 [PMID 1372904, 2430951, 2477373, 2490366, 2559024, 2838329 and 25 more]; ATP1B1 [PMID 1372904, 2430951, 2477373, 2490366, 2559024, 2838329 and 25 more]; ATP1B2 [PMID 1372904, 2430951, 2477373, 2490366, 2559024, 2838329 and 25 more]; ATP1B3 [PMID 1372904, 2430951, 2477373, 2490366, 2559024, 2838329 and 25 more]; CYBA; CYBB; DUOX1; DUOX2; FXYD2 [PMID 2430951, 2477373, 2559024, 2838329, 8798450, 8806637 and 9 more]; HCN4; NOX3; NOX4; SLC28A2 [PMID 1372904, 2490366, 7537337, 7789985, 8063771, 8559252 and 9 more]; SLC28A3 [PMID 1372904, 2490366, 7537337, 7789985, 8063771, 8559252 and 9 more]; SLC29A1; SLC4A4 [PMID 8806637, 9171822, 9235899, 9651366, 10347222, 10362779 and 9 more]; TPO [PMID 15671536, 15850642, 15941870, 16234306, 25595679].